ROQ1 (SGD:S000003680)
Organism: Saccharomyces cerevisiae S288C
Type: Gene Ontology causal activity model

Annotated activities:
- ROQ1 acts in stress-induced homeostatically regulated protein degradation pathway [PMID 29861160]
- ROQ1 acts in cellular response to water deprivation [PMID 21420397]
- ROQ1 has ubiquitin-protein transferase regulator activity; input UBR1; part of cellular response to stress [PMID 29861160]
- ROQ1 has ubiquitin-protein transferase regulator activity; input UBR1; input UBR1; part of cellular response to stress [PMID 29861160]
Other statements:
- ROQ1 (located in cytoplasm) [PMID 14562095]